SH3RF1 (Homo sapiens): relations recorded in PhosphoSitePlus

SH3RF1 has its phosphorylation controlled by AKT1 [PMID 17535800, 19651622, 20068231, 20363803, 20393185, 21712546 and 8 more]; AKT2 [PMID 17535800, 19651622, 20068231, 20363803, 20393185, 21712546 and 8 more].